# L21_leader regulon

Organism: Staphylococcus epidermidis ATCC 12228
Source: RegPrecise 3
Regulator type: RNA regulatory element
Size: 3 genes in 1 operons
Method: comparative genomics reconstruction; positions are relative to the first gene's start codon

Regulated operons:
- rplU-ysxB-rpmA. Element: AAGCTACATACAACC... at -90 (score 56.4). Genes: rplU (SE1330): LSU ribosomal protein L21p; ysxB (SE1329): FIG139598: Potential ribosomal protein; rpmA (SE1328): LSU ribosomal protein L27p.

Biological process: Ribosome biogenesis
Regulator family: RF00559
Regulog: L21_leader - Staphylococcaceae
